Left side:
- a 1-acyl-sn-glycero-3-phosphocholine [1-O-acyl-sn-glycero-3-phosphocholine] (outside): CHEBI:58168; formula C9H19NO7PR, charge 0; SMILES [1*]C(=O)OC[C@@H](O)COP(=O)([O-])OCC[N+](C)(C)C
- H(+) [hydron] (outside): CHEBI:15378; formula H, charge 1; SMILES [H+]
Right side:
- a 1-acyl-sn-glycero-3-phosphocholine [1-O-acyl-sn-glycero-3-phosphocholine] (inside): CHEBI:58168; formula C9H19NO7PR, charge 0; SMILES [1*]C(=O)OC[C@@H](O)COP(=O)([O-])OCC[N+](C)(C)C
- H(+) [hydron] (inside): CHEBI:15378; formula H, charge 1; SMILES [H+]
Reaction SMILES (left to right): [1*]C(=O)OC[C@@H](O)COP(=O)([O-])OCC[N+](C)(C)C.[H+]>>[1*]C(=O)OC[C@@H](O)COP(=O)([O-])OCC[N+](C)(C)C.[H+]
Status: approved, transport across a membrane, chemically balanced.

Enzymes curated in Swiss-Prot (7 proteins, 7 organisms):
- Homo sapiens (Human): SPNS1, Protein spinster homolog 1 (Q9H2V7; experimental; PMID:36161949, PMID:37075117)
- Mus musculus (Mouse): Spns1, Protein spinster homolog 1 (Q8R0G7; experimental; PMID:36161949)
- Bos taurus (Bovine): SPNS1, Protein spinster homolog 1 (Q08DX7; by similarity)
- Danio rerio (Zebrafish) (Brachydanio rerio): spns1, Protein spinster homolog 1 (Q7ZU13; by similarity)
- Rattus norvegicus (Rat): Spns1, Protein spinster homolog 1 (Q2YDU8; by similarity)
- Xenopus laevis (African clawed frog): spns1, Protein spinster homolog 1 (Q5XGK0; by similarity)
- Xenopus tropicalis (Western clawed frog) (Silurana tropicalis): spns1, Protein spinster homolog 1 (A8WGF7; by similarity)

Literature: PMID:36161949

These participants make up RHEA:74435: a 1-acyl-sn-glycero-3-phosphocholine(out) + H(+)(out) = a 1-acyl-sn-glycero-3-phosphocholine(in) + H(+)(in)
General form of 4 reaction(s):
- 1-(9Z-octadecenoyl)-sn-glycero-3-phosphocholine(out) + H(+)(out) = 1-(9Z-octadecenoyl)-sn-glycero-3-phosphocholine(in) + H(+)(in) (RHEA:74411)
- 1-(4Z,7Z,10Z,13Z,16Z,19Z-docosahexaenoyl)-sn-glycero-3-phosphocholine(out) + H(+)(out) = 1-(4Z,7Z,10Z,13Z,16Z,19Z-docosahexaenoyl)-sn-glycero-3-phosphocholine(in) + H(+)(in) (RHEA:74423)
- 1-hexadecanoyl-sn-glycero-3-phosphocholine(out) + H(+)(out) = 1-hexadecanoyl-sn-glycero-3-phosphocholine(in) + H(+)(in) (RHEA:74427)
- 1-(5Z,8Z,11Z,14Z-eicosatetraenoyl)-sn-glycero-3-phosphocholine(out) + H(+)(out) = 1-(5Z,8Z,11Z,14Z-eicosatetraenoyl)-sn-glycero-3-phosphocholine(in) + H(+)(in) (RHEA:74451)
